CDP-3,6-dideoxy-D-glucose 2-epimerase
KEGG reaction R04266

Equation:
CDP-3,6-dideoxy-D-glucose <=> CDP-3,6-dideoxy-D-mannose

Compounds:
CDP-3,6-dideoxy-D-glucose (C03598, C15H25N3O14P2)
CDP-3,6-dideoxy-D-mannose (C03599, C15H25N3O14P2)

Substrate-product pairs:
CDP-3,6-dideoxy-D-glucose / CDP-3,6-dideoxy-D-mannose (RC00528)

Pathways:
Biosynthesis of various nucleotide sugars (map00541)
Metabolic pathways (map01100)
Biosynthesis of nucleotide sugars (map01250)

Modules:
CDP-Tyv biosynthesis, Glc-1P => CDP-Par => CDP-Tyv (M01029)

Enzymes:
CDP-paratose 2-epimerase (EC 5.1.3.10)

Orthologs:
CDP-paratose 2-epimerase (rfbE, K12454)

Cross-references:
RHEA: 21659
